zinc deuteroporphyrin IX 2,4-bis(glycol)
organism not stated, Comparative Toxicogenomics Database, MeSH C060750

Zinc deuteroporphyrin IX 2,4-bis(glycol) results in decreased activity of protein:
- HMOX1 (PMID 11592956)
